bleomycetin
Homo sapiens, Comparative Toxicogenomics Database, MeSH C025703

Bleomycetin results in decreased expression of mRNA:
- ABHD10, ALG12, AMACR, ARF4, B2M, CASD1, CASP1, CDHR5, COX7B, DHCR24, DKK1, DPYSL2, EMC4, EMC7, FBN2, FKBP9, GALNT10, GNG11, GSTK1, H2BC12, HLA-C, HOXB7, HSPH1, IDH3A, IDI1, KAT6B, MAGEB2, MED11, NOP10, NRDC, PDGFA, PGD, PKN3, PQBP1, PSPHP1, PTGES, RBP4, RPS4X, SCNN1A, SIGLEC5, SLTM, TCP1, TMA7, UPP1, USP37, UXT, ZNF541 (PMID 21040473)

Bleomycetin results in increased expression of mRNA:
- BMP2, CA9, CUL4A, DDIT4, EHD4, EIF4G1, ENO2, FKBP1A, FRS3, GCLC, HNRNPAB, ITGA5, ITGB5, ITPR1, LYPD3, MAN1B1, MCM2, METRN, MT1B, MT1M, MT2A, MYC, NCBP2, NDRG1, NOP56, P4HA1, PARN, PGRMC2, PPP2R2B, RAB31, RSL1D1, RUVBL1, SDC4, SFPQ, SGK1, SOCS3, SRXN1, TMEM230, TPM4, TSC22D1 (PMID 21040473)

Bleomycetin results in increased expression of protein:
- CA9, MT2A (PMID 21040473)

Bleomycetin results in increased activity of protein:
- CASP3 (PMID 21040473)

Interactions in context:
- CA9 protein inhibits the reaction [bleomycetin results in increased activity of CASP3 protein] (PMID 21040473)
- CA9 protein results in decreased susceptibility to bleomycetin (PMID 21040473)
- Acetazolamide promotes the reaction [bleomycetin results in increased activity of CASP3 protein] (PMID 21040473)
